SynGO synapse annotation of P2rx3
GO-CAM causal activity model. Organism: Rattus norvegicus.
Rationale: Figure 1 shows enriched binding of P2X ligands to nerve terminals (synaptosomes). This is extended by subjecting the synaptosomes to differential detergent extraction at distinct pH (Figure 3 A).This highlights extraction of synaptosomes (syn) to generate biochemical fractions enriched for general presynaptic (pre), postsynaptic (post) of neuronal active zone (NAZ) components. P2X-3 is selectively extracted into the presynaptic membrane and further enriched in the NAZ. The figure (3B bottom of three panels) has selective staining with the same P2X-3 selective antibody on glass immobilized synaptosomes. (Antibodies quality controlled by Alamone). 30/10/2017 Pim - Based on the known transmembrane topology of the protein, the "integral component of ... membrane" term was chosen.. Experimental description: Material and methods: Male Wistar rats (8weeks)....

Annotated activities:
1. activity of P2rx3 [cell fractionation, immunodetection assay, qualitative western immunoblotting: PMID 26801076]
   occurs in: presynaptic membrane (part of hippocampal formation) [PMID 26801076]

Gene products: P2rx3